Regulon: HutC regulon
Organism: Caulobacter segnis ATCC 21756
Source: RegPrecise 3
Regulator type: Transcription factor
Regulation mode: repressor
Size: 2 genes in 2 operons
Method: comparative genomics reconstruction; positions are relative to the first gene's start codon
Biological process: Histidine utilization
Effector: cis-Urocanic acid
Regulator family: GntR/Others
Regulator locus tag: Cseg_3332
Regulog: HutC - Caulobacterales

Regulated operons:
- hutH. Site: AATATGACTATACATATT at -70 (score 5.6). Genes: hutH (Cseg_3333): Histidine ammonia-lyase (EC 4.3.1.3).
- hutC. Site: AATATGTATAGTCATATT at -40 (score 5.6). Genes: hutC (Cseg_3332): Histidine utilization repressor, GntR family.
